Putrescine biosynthesis via agmatine pathway in Salmonella gallinarum (strain 287/91 / NCTC 13346)

Class: Amine and polyamine biosynthesis

Sub-pathway: putrescine from agmatine
Step 1 of 1: Agmatinase, gene speB (SG2973), UniProt B5RE39, EC 3.5.3.11
  agmatine + H2O = urea + putrescine [RHEA:13929]
  Cofactors: Mn(2+)
  Evidence for the pathway: by sequence model
